rars2 (ZFIN:ZDB-GENE-040426-1244)
Organism: Danio rerio
Type: Gene Ontology causal activity model

Annotated activities:
- rars2 acts causally upstream of or within brain morphogenesis [mutant phenotype: PMID 21273289]